cupric oxide
Mus musculus, Comparative Toxicogenomics Database, MeSH C030973

Cupric oxide analog results in decreased expression of protein:
- Arhgdia, Arhgdib, Atp6v1h, Clic1, Eef1b2, Eef1d, Eif5a, Fdps, Galk1, Gnai2, Impa1, Mdh1, Otub1, Pcna, Ppia, Strap, Vim, Ywhab, Ywhag, Ywhaz (PMID 23882024)

Cupric oxide analog results in increased expression of protein:
- Erp29, Esd, Gclm, Glud1, Hmox1, Ndufs8, Prdx1, Rplp0, Uqcrc1 (PMID 23882024)

Cupric oxide results in decreased expression of mRNA:
- Bcl2, Gpx1, Gpx4, Sod1, Sod2 (PMID 25701151)

Cupric oxide results in increased expression of mRNA:
- Bax (PMID 25701151)
- Serpine1 (PMID 20171267)

Cupric oxide analog results in increased activity of protein:
- Mapk1, Mapk3 (PMID 25336953)

Cupric oxide results in decreased expression of protein:
- Prdx6 (PMID 23882024)

Cupric oxide results in increased expression of protein:
- Serpine1 (PMID 20171267)

Interactions in context:
- trans-sodium crocetinate inhibits the reaction [cupric oxide results in increased expression of BAX mRNA] (PMID 25701151)
- trans-sodium crocetinate inhibits the reaction [cupric oxide results in decreased expression of BCL2 mRNA] (PMID 25701151)
- CAT protein inhibits the reaction [cupric oxide results in increased abundance of Reactive Oxygen Species] (PMID 20171267)
- trans-sodium crocetinate inhibits the reaction [cupric oxide results in decreased expression of GPX1 mRNA] (PMID 25701151)
- trans-sodium crocetinate inhibits the reaction [cupric oxide results in decreased expression of GPX4 mRNA] (PMID 25701151)
- SB 203580 inhibits the reaction [cupric oxide results in increased expression of SERPINE1 mRNA] (PMID 20171267)
- trans-sodium crocetinate inhibits the reaction [cupric oxide results in decreased expression of SOD1 mRNA] (PMID 25701151)
- trans-sodium crocetinate inhibits the reaction [cupric oxide results in decreased expression of SOD2 mRNA] (PMID 25701151)
- cupric oxide analog results in decreased phosphorylation of and results in decreased expression of TRP53 protein (PMID 25336953)

Effects on cell and tissue processes:
- Antimycin A promotes the reaction [cupric oxide analog results in increased cell death], in Macrophages, Cell Line (PMID 23882024)
- Buthionine Sulfoximine promotes the reaction [cupric oxide analog results in increased cell death], in Macrophages, Cell Line (PMID 23882024)
- cupric oxide analog results in increased cell death, in Macrophages, Cell Line (PMID 23882024)
- Rotenone promotes the reaction [cupric oxide analog results in increased cell death], in Macrophages, Cell Line (PMID 23882024)
- cupric oxide analog results in decreased cell migration, in Fibroblasts, Cell Line (PMID 25336953)
- cupric oxide analog results in decreased cell population proliferation, in Fibroblasts, Cell Line (PMID 25336953)
- QB 102 promotes the reaction [cupric oxide analog results in decreased cell population proliferation], in Fibroblasts, Cell Line (PMID 25336953)
- U 0126 promotes the reaction [cupric oxide analog results in decreased cell population proliferation], in Fibroblasts, Cell Line (PMID 25336953)
- cupric oxide results in decreased glutathione derivative biosynthetic process, in Hippocampus, Neurons, Cell Line, Transformed (PMID 25701151)
- trans-sodium crocetinate inhibits the reaction [cupric oxide results in decreased glutathione derivative biosynthetic process], in Hippocampus, Neurons, Cell Line, Transformed (PMID 25701151)
- cupric oxide results in decreased glutathione metabolic process, in Hippocampus, Neurons, Cell Line, Transformed (PMID 25701151)
- [cupric oxide results in decreased glutathione metabolic process] which results in decreased abundance of Glutathione, in Hippocampus, Neurons, Cell Line, Transformed (PMID 25701151)
- trans-sodium crocetinate inhibits the reaction [cupric oxide results in decreased glutathione metabolic process], in Hippocampus, Neurons, Cell Line, Transformed (PMID 25701151)
- trans-sodium crocetinate inhibits the reaction [[cupric oxide results in decreased glutathione metabolic process] which results in decreased abundance of Glutathione], in Hippocampus, Neurons, Cell Line, Transformed (PMID 25701151)
- cupric oxide analog results in increased negative regulation of mitotic cell cycle, in Fibroblasts, Cell Line (PMID 25336953)
- cupric oxide affects negative regulation of superoxide dismutase activity, in Podocytes, Cells, Cultured (PMID 22903339)
- cupric oxide analog inhibits the reaction [Lipopolysaccharides results in increased nitric oxide biosynthetic process], in Macrophages, Cell Line (PMID 23882024)
- cupric oxide affects positive regulation of apoptotic process, in Podocytes, Cells, Cultured (PMID 22903339)
- cupric oxide results in increased positive regulation of apoptotic process, in Hippocampus, Neurons, Cell Line, Transformed (PMID 25701151)
- trans-sodium crocetinate inhibits the reaction [cupric oxide results in increased positive regulation of apoptotic process], in Hippocampus, Neurons, Cell Line, Transformed (PMID 25701151)
- cupric oxide results in decreased positive regulation of glutathione peroxidase activity, in Hippocampus, Neurons, Cell Line, Transformed (PMID 25701151)
- trans-sodium crocetinate inhibits the reaction [cupric oxide results in decreased positive regulation of glutathione peroxidase activity], in Hippocampus, Neurons, Cell Line, Transformed (PMID 25701151)
- cupric oxide results in increased positive regulation of reactive oxygen species biosynthetic process, in Hippocampus, Neurons, Cell Line, Transformed (PMID 25701151)
- trans-sodium crocetinate inhibits the reaction [cupric oxide results in increased positive regulation of reactive oxygen species biosynthetic process], in Hippocampus, Neurons, Cell Line, Transformed (PMID 25701151)
- cupric oxide results in decreased positive regulation of superoxide dismutase activity, in Hippocampus, Neurons, Cell Line, Transformed (PMID 25701151)
- trans-sodium crocetinate inhibits the reaction [cupric oxide results in decreased positive regulation of superoxide dismutase activity], in Hippocampus, Neurons, Cell Line, Transformed (PMID 25701151)
- cupric oxide affects reactive oxygen species metabolic process, in Podocytes, Cells, Cultured (PMID 22903339)
- cupric oxide analog affects regulation of mitochondrial membrane potential, in Macrophages, Cell Line (PMID 23882024)
- cupric oxide analog affects regulation of mitochondrial membrane potential, in Macrophages, Cells, Cultured (PMID 23882024)
- cupric oxide affects response to oxidative stress, in Podocytes, Cells, Cultured (PMID 22903339)
